Organism: Homo sapiens
Source: DisGeNet, disease

Members (3):
AIP, BMP4, USP8

Category: ACTH-Secreting Pituitary Adenoma